Madcam1
Organism: Mus musculus
Protein name: Mucosal addressin cell adhesion molecule 1

Receptors in cell-cell communication lists:
Cd44 (CD44 antigen): listed by Baccin 2020, Cain 2020, ConnectomeDB2025, NicheNet v1, Skelly 2018; inferred from the human pair; predicted; membrane ligand; curators' verdict: not expressed; PMID 2474557
Itga4 (Integrin alpha-4): listed by Cain 2020, CellTalkDB, ConnectomeDB2025, NicheNet v1, Skelly 2018; inferred from the human pair; PMID 23297416, 29789438, 9233649, 9873398
Itgb7 (Integrin beta-7): listed by Cain 2020, CellTalkDB, ConnectomeDB2025, NicheNet v1, Skelly 2018; inferred from the human pair; PMID 9233649, 29789438
Itga4+Itgb7: listed by Baccin 2020, CellChatDB v2; MADCAM signalling; cell-cell contact; KEGG: mmu04514; membrane ligand; curators' verdict: correct; PMID 7517418, 16988024
Itga4+Itgb1: listed by Baccin 2020; membrane ligand; curators' verdict: correct; PMID 16988024